PCGF6: innate immunity interactions
Curated in InnateDB. Organism: Homo sapiens.

- PCGF6 interacts with ELAVL1 (physical association; PCGF6 rna). anti bait coimmunoprecipitation, epithelial cell, cervical cancer cell line, PMID 19322201
- RNF2 interacts with PCGF6 (physical association). affinity chromatography technology, PMID 22325352; anti bait coimmunoprecipitation, epithelial cell, prostate gland, PMID 24457600; affinity chromatography technology, PMID 24457600